MNXR179795: R_Ubiquinol_ferricytochrome_c_oxidoreductase

Reaction: ubiquinol-6 + Cytochrome c3 = ubiquinone-2 + Cytochrome c2
Not balanced or not checked.
Compounds:
- ubiquinol-6 (MNXM5319; chebi:52970), C39H60O4, charge 0, SMILES COC1=C(O)C(C)=C(C/C=C(\C)CC/C=C(\C)CC/C=C(\C)CC/C=C(\C)CC/C=C(\C)CCC=C(C)C)C(O)=C1OC
- Cytochrome c3 (MNXM731953; seedM:cpd00109), C42H42FeN8O8S2*4, charge -1, SMILES [*]NC(=O)[C@H](CSC(C)C1=C(C)C2=N/C1=C\C1=C(C)C(CCC(=O)[O-])=C3/C=C4\N=C(/C=C5/C(C)=C(C(C)SC[C@H](NC([*])=O)C(=O)N[*])/C(=C/2)N5[Fe+]N13)C(C)=C4CCC(=O)[O-])NC([*])=O
- ubiquinone-2 (MNXM723089; chebi:46372), C19H26O4, charge 0, SMILES COC1=C(OC)C(=O)C(C/C=C(\C)CCC=C(C)C)=C(C)C1=O
- Cytochrome c2 (MNXM731962; seedM:cpd00110), C42H42FeN8O8S2*4, charge -2, SMILES [*]NC(=O)[C@H](CSC(C)C1=C(C)C2=N/C1=C\C1=C(C)C(CCC(=O)[O-])=C3/C=C4\N=C(/C=C5/C(C)=C(C(C)SC[C@H](NC([*])=O)C(=O)N[*])/C(=C/2)N5[Fe]N13)C(C)=C4CCC(=O)[O-])NC([*])=O

The same reaction in each source database:
- ModelSEED rxn31429 (R_Ubiquinol_ferricytochrome_c_oxidoreductase; R_R02161_c): Cytochrome c3+ + Ubiquinol-6 = 2 H+ + Cytochrome c2+ + Q
